4-tert-octylphenol
Arvicolinae, Comparative Toxicogenomics Database, MeSH C105260

4-tert-octylphenol results in increased expression of protein:
- CYP19A1, ESR1 (PMID 20850518)

4-tert-octylphenol results in decreased expression of protein:
- AR (PMID 20850518)
